MNXR124015: TRANS-RXN0-449.ce

Reaction: N-(2,3-dihydroxybenzoyl)-L-serine (MNXM729151) [side 1] = N-(2,3-dihydroxybenzoyl)-L-serine (MNXM729151) [side 2]
Mass and charge balanced. Transport between compartments.
Compounds:
- N-(2,3-dihydroxybenzoyl)-L-serine (MNXM729151; chebi:58154), C10H10NO6, charge -1, SMILES O=C(N[C@@H](CO)C(=O)[O-])C1=CC=CC(O)=C1O

The same reaction in each source database:
- MetaCyc TRANS-RXN0-449: N-(2,3-dihydroxybenzoyl)-L-serine [inside] => N-(2,3-dihydroxybenzoyl)-L-serine [outside]
- ModelSEED rxn29183 (TRANS-RXN0-449.ce): 2,3-Dihydroxy-N-benzoyl-L-serine [inside] = 2,3-Dihydroxy-N-benzoyl-L-serine [outside]
